Regulon: PhoB regulon
Species: Desulfovibrio salexigens DSM 2638
Database: RegPrecise 3
Biological process: Phosphate metabolism
Effector: Inorganic phosphate
Regulator family: OmpR
Regulator locus tag: Desal_3695
Regulog: PhoB - Desulfovibrionales
Regulator type: Transcription factor
Regulation mode: activator
Size: 22 genes in 8 operons
Method: comparative genomics reconstruction; positions are relative to the first gene's start codon

Regulated operons:
Operon Desal_0095-Desal_0094-Desal_0093
  Sites: TTGTAACTGTATTGTAAC at -198 (score 5.2); TTGTTACTCCCCTGTGAC at -68 (score 4.4)
  Desal_0095: Phosphate regulon sensor protein PhoR (SphS) (EC 2.7.13.3)
  Desal_0094: Probable low-affinity inorganic phosphate transporter
  Desal_0093: phosphate transport regulator-like
Operon Desal_1742-Desal_1743-Desal_1744
  Site: TTGTCACTAATTTGTATT at -232 (score 4.3)
  Desal_1742: Alkaline phosphatase (EC 3.1.3.1)
  Desal_1743: YibE/F family protein
  Desal_1744: acid phosphatase (Class B)
Operon phoB-Desal_3694
  Sites: TCCTTACCTGATTGTCAC at -85 (score 4); AATTAACATAGTTGTAAC at -76 (score 3.8)
  phoB (Desal_3695): phosphate regulon transcriptional regulator PhoB
  Desal_3694: PAS/PAC sensor signal transduction histidine kinase
Operon Desal_3392-Desal_3391
  Sites: GCGTAACATAAACGTAAC at -166 (score 4.4); GAGTCATTGCTCTGTAAC at -144 (score 4.8)
  Desal_3392: phosphate ABC transporter, ATPase subunit
  Desal_3391: Phosphate transport system regulatory protein PhoU
Operon Desal_3085-Desal_3086-Desal_3087-Desal_3088-Desal_3089-Desal_3090
  Site: TCGTCATCGAATCTTTAC at -83 (score 3.9)
  Desal_3085: conserved hypothetical protein
  Desal_3086: conserved hypothetical protein
  Desal_3087: hypothetical protein
  Desal_3088: phosphate uptake regulator, PhoU
  Desal_3089: RimK domain protein ATP-grasp
  Desal_3090: HPr kinase
Operon Desal_3091-Desal_3092
  Site: GCGTGACAACTCTGAAAC at -280 (score 4.3)
  Desal_3091: protein of unknown function UPF0052 and CofD
  Desal_3092: conserved hypothetical protein
Operon pstS-pstC-2-pstA-2
  Site: GCGTAACAGGTTTGTAAC at -115 (score 5.2)
  pstS (Desal_3473): Phosphate ABC transporter, periplasmic phosphate-binding protein PstS (TC 3.A.1.7.1)
  pstC-2 (Desal_3472): Phosphate transport system permease protein PstC (TC 3.A.1.7.1)
  pstA-2 (Desal_3471): Phosphate transport system permease protein PstA (TC 3.A.1.7.1)
Operon Desal_2167
  Sites: GTGTTACATTATCGTTAC at -95 (score 4.3); TCGTTACAAAGTTGTATC at -84 (score 4.4)
  Desal_2167: methyl-accepting chemotaxis sensory transducer
